DYRK1A
Organism: Homo sapiens
Modification: phosphorylation
Protein name: Dual specificity tyrosine-phosphorylation-regulated kinase 1A

Substrates and sites (the sources may list a subunit or partner of the modifying enzyme):
1. AMPH: Ser262 [SIGNOR; PMID 15262992]; Ser272 [SIGNOR; PMID 15262992]; Ser276 [SIGNOR; PMID 15262992]; Ser285 [SIGNOR; PMID 15262992]; Ser293 [KEA, PhosphoSite, RLIMS-P, SIGNOR, phosphoELM; PMID 16733250]; Ser295 [PhosphoSite, SIGNOR; PMID 16733250]; Thr310 [PhosphoSite, SIGNOR; PMID 15262992, 16733250]; Thr312 [PhosphoSite]
2. CASP9: Thr125 [REACH, RLIMS-P, SIGNOR, Sparser; PMID 19016842, 19081073, 24922073]
3. CCND1: Thr286 [HPRD, PhosphoSite, SIGNOR, phosphoELM; PMID 24119401]
4. CCNL2: His197 [KEA; PMID 14623875]; Ser330 [HPRD, KEA, PhosphoSite, SIGNOR; PMID 14623875, 18767875, 19651622, 19664995, 20068231]; Ser338 [HPRD, KEA, PhosphoSite, SIGNOR; PMID 14623875, 20068231]; Ser369 [HPRD, KEA, PhosphoSite, SIGNOR, phosphoELM; PMID 14623875, 18452278, 18669648, 19413330, 19651622, 19664994, 19664995]
5. CDKL5: Ser308 [PhosphoSite, REACH, Sparser; PMID 32587608]
6. CDKN1B: Ser10 [REACH, SIGNOR, Sparser; PMID 24806449]
7. DNM1: Ser795 [SIGNOR; PMID 15287745]; Ser857 [KEA, PhosphoSite, SIGNOR, phosphoELM; PMID 15287745]
8. DYRK1A: Tyr319 [SIGNOR; PMID 10910078]; Tyr321 [RLIMS-P, SIGNOR; PMID 10910078, 11672423, 23665168, 27375444, 28053047]; Ser519 [HPRD, KEA; PMID 17229891]; Ser520 [HPRD, KEA; PMID 17229891, 18691976]; Ser529 [HPRD, KEA, PhosphoSite, SIGNOR; PMID 17229891]
9. FOXO1: Ser322 [KEA; PMID 11311120, 11980723]; Ser329 [HPRD, KEA, PhosphoSite, REACH, RLIMS-P, SIGNOR, Sparser, dbPTM, phosphoELM; PMID 11311120, 12964950, 22159921, 24676346, 28232890, 28521392, 28688178, 11980723]
10. FOXO3: Ser330 [SIGNOR; PMID 19188143]
11. GLI1: Ser408 [PhosphoSite, REACH, RLIMS-P, SIGNOR, Sparser; PMID 28735864]
12. GRIN2A: Ser1048 [REACH, SIGNOR, Sparser; PMID 25368549, 27840603]
13. GYS1: Ser641 [SIGNOR; PMID 14593110]
14. IRS1: Ser312 [SIGNOR, Sparser; PMID 31723029]; Ser616 [SIGNOR, Sparser; PMID 31723029]
15. LIN52: Ser28 [PhosphoSite, REACH, RLIMS-P, Reactome, SIGNOR, Sparser; PMID 21498570, 21878655, 24901999, 27308401, 28946006, 29942794, 30206359, 32751160, 34728711]
16. MAPT: Thr181 [PhosphoSite]; Ser199 [PhosphoSite]; Ser202 [PhosphoSite]; Thr205 [PhosphoSite]; Thr212 [PhosphoSite]; Thr217 [PhosphoSite]; Thr231 [PhosphoSite]; Ser396 [PhosphoSite, REACH, Sparser; PMID 21573099]; Ser404 [PhosphoSite]; Ser422 [PhosphoSite]; Ser519 [REACH, SIGNOR, Sparser; PMID 17906291, 21215781, 21573099, 21843906, 24312003, 30332805]; Thr529 [REACH, RLIMS-P, SIGNOR, Sparser; PMID 16242644, 17906291, 18696092, 19995442, 21156028, 21215781, 21573099, 21843906, 24021800, 25730262, 27483355, 28386764, 28775333, 28779511, 28807816, 30332805, 32029743]; Ser537 [HPRD, PhosphoSite, phosphoELM]; Thr547 [HPRD, PhosphoSite, phosphoELM]; Ser721 [REACH, SIGNOR, Sparser; PMID 17906291, 21215781, 21573099, 30332805]; Ser739 [HPRD, PhosphoSite, phosphoELM]
17. MCL1: Ser159 [REACH, SIGNOR; PMID 32587776]; Thr163 [REACH, SIGNOR; PMID 32587776]
18. MEF2D: Ser251 [PhosphoSite, REACH, SIGNOR; PMID 34109727]
19. NFATC1: Ser261 [PhosphoSite, REACH, SIGNOR; PMID 28235034]; Ser278 [PhosphoSite, REACH, SIGNOR; PMID 28235034]; Ser403 [PhosphoSite, REACH, SIGNOR; PMID 28235034]; Ser409 [PhosphoSite, REACH, SIGNOR; PMID 28235034]
20. PLK2: Ser358 [SIGNOR; PMID 37387444]
21. POLR2A: Ser1616 [PhosphoSite]; Ser1619 [PhosphoSite]
22. PSEN1: Thr354 [PhosphoSite, REACH, RLIMS-P; PMID 20456003, 31892243]
23. RCAN1: Ser167 [HPRD, PhosphoSite, REACH, SIGNOR, Sparser, phosphoELM; PMID 12809556, 16126726, 24021800, 25753203]; Thr247 [PhosphoSite]
24. SF3B1: Thr273 [HPRD, PhosphoSite, phosphoELM]; Thr434 [HPRD, KEA, PhosphoSite, REACH, RLIMS-P, SIGNOR, Sparser, phosphoELM; PMID 16512921, 20068231, 17081983, 18468476, 26192590]
25. SIRT1: Thr530 [REACH, RLIMS-P, SIGNOR, Sparser, dbPTM; PMID 20167603, 22345758, 27308401, 28549174, 33981300, 19107194, 19690332, 20027304]
26. SNCA: Ser87 [HPRD, KEA, PhosphoSite, REACH, SIGNOR, Sparser, phosphoELM; PMID 10617630, 16959772, 18696092, 21156028, 27546826, 27567487]
27. SPRY2: Thr75 [KEA, PhosphoSite, REACH, SIGNOR, Sparser, phosphoELM; PMID 18678649, 27308401]
28. SRSF1: Ser238 [REACH, SIGNOR; PMID 18658135, 22132070]
29. STAT3: Ser727 [KEA, REACH; PMID 12763138, 31454149, 34804119]
30. TP53: Ser15 [HPRD, PhosphoSite, REACH, RLIMS-P, SIGNOR, Sparser, phosphoELM; PMID 20696760, 24901999, 28167836]
31. TRAF3: Ser9 [PhosphoSite]; Thr29 [PhosphoSite]; Ser75 [PhosphoSite]